Reaction: L-aspartate:5-guanidino-3-methyl-2-oxopentanoate aminotransferase
KEGG reaction R13306

[Equation]
L-Aspartate + (3R)-5-Guanidino-3-methyl-2-oxopentanoate <=> Oxaloacetate + (3R)-3-Methyl-L-arginine

[Compounds]
Oxaloacetate (C00036, C4H4O5)
L-Aspartate (C00049, C4H7NO4)
(3R)-5-Guanidino-3-methyl-2-oxopentanoate (C20234, C7H13N3O3)
(3R)-3-Methyl-L-arginine (C22904, C7H16N4O2)

[Enzymes]
L-aspartate:5-guanidino-3-methyl-2-oxopentanoate transaminase (EC 2.6.1.126)
